Immune System to Brain Signaling: Neuropsychopharmacological Implications
Immune System to Brain Signaling: Neuropsychopharmacological Implications. Lucile Capuron, et al. Pharmacol Ther. ;130(2):226-238. PMC3072299, F2

Different pathways by which cytokine signals access the brain have been identified.Humoral pathway: Pro-inflammatory cytokines released by activated monocytes and macrophages access the brain through leaky regions of the blood-brain barrier such as the choroid plexus and circumventricular organs (CVOs). Within the brain parenchyma, the activation of endothelial cells is responsible for the subsequent release of second messengers (e.g., prostaglandins [PGE2] and nitric oxide [NO]) that act on specific brain targets.Neural pathway: Pro-inflammatory cytokines released by activated monocytes and macrophages stimulate primary afferent nerve fibers in the vagus nerve. Sensory afferents of the vagus nerve relay information to brain areas through activation of the nucleus of the tractus solitarius (NTS) and area postrema.Cellular Pathway: A cellular pathway has been recently described by which pro-inflammatory cytokines, notably TNF-alpha, are able to stimulate microglia to produce monocyte chemoattractant protein-1 (MCP-1), which in turn is responsible for the recruitment of monocytes into the brain ().Abbreviations: Interleukin-6: IL-6; interleukin-1β: IL-1β; tumor-necrosis factor: TNF
